A glycan

Properties:
  Composition: (AEP)1 (GlcN)1 (Man)4 (Ino-P)1

This glycan is (AEP)1 (GlcN)1 (Man)4 (Ino-P)1.
KEGG glycan G11494

Comment:
  AEP:glycosylphosphatidylinositol

Cross-references:
  GlyTouCan: G12921EN
  JCGGDB: JCGG-STR029403

References:
  Previato JO et al. Structural characterization of the major glycosylphosphatidylinositol membrane-anchored glycoprotein from epimastigote forms of Trypanosoma cruzi Y-strain. J Biol Chem 270:7241-50 (1995) PMID:7706263
